# Inward rectifying potassium channel complex, Kir6.2-SUR1
Organism: Rattus norvegicus
Complex Portal accession: CPX-186
Also called: ATP-sensitive potassium channel complex, Kir6.2-SUR1; KCNJ11-SUR1 complex; K[ATP] channel complex
Assembly: Heterooctamer

Weak inwards rectifying plasma membrane channel complex that facilitated the influx of potassium ions in an ATP- and MgADP-dependent manner and results in membrane hyperpolarisation and shortened action potentials. Activated by binding of MgADP or MgATP to the nucleotide binding domains (NBD) of the ABCC8/SUR1 subunit as well as extracellular K+ binding to the KCNJ11/Kir6.2 subunit. If MgATP binds it must first get hydrolised by the ATP hydrolysis activity of the NBD which also generates PtdIns(4,5)P2 from phosphatidylinositol. Channel activation possibly driven by conformational changes resulting from MgADP binding to SUR subunits and reducing ATP affinity to Kir6.2. Inhibited by intracellular ATP or ADP, Mg2+ and polyamines that bind to the Kir6.2 subunits. ATP/ADP probably changes the conformation of Kir6.2 while Mg2+ and polyamines physically block the flow of K+ through the channel pore. As ATP is a weak inhibitor Kir6.2 channels can open spontaneously and are classified as constitutively active ion channels. In the absence of ATP (but presence of MgATP), cardiac and pancreatic channels exhibit spontaneous bursts of rapid openings and closings (fast kinetics), which are separated by long closed intervals (slow kinetics). Conversely, ATP destabilizes channel open state and stabilizes its closed states by increasing the speed of gating. Found predominantly in pancreatic beta-cells where glucose metabolism leads to an increase in intracellular ATP and a concomitant fall in MgADP causing closure of K+ channels, membrane depolarization and opening of voltage-gated calcium channels which ultimately triggers insulin release.

Properties: The four Kir6.2/Kcnj11 subunits form the K+ channel with the Abcc8/SUR1 subunits attached round the outside of the channel by interaction of their respective N- and C-terminal cytoplasmic loops. These form a beta sheet that acts as a gating regulator. There are three different SUR subunits, SUR1 (Abcc8), SUR2A and SUR2B (Abcc9 isoforms 1 and 2). SUR1 channels are approximately 4-fold more ATP-sensitive than SUR2 channels.

Gene Ontology: potassium ion import across plasma membrane (GO:1990573); ATP binding (GO:0005524); potassium channel activity (GO:0005267); ADP binding (GO:0043531); potassium ion binding (GO:0030955); polyamine binding (GO:0019808); ATP-sensitive potassium channel complex (GO:0008282)

Components:
- Kcnj11 (ATP-sensitive inward rectifier potassium channel 11, UniProt P70673), 4 copies
- Abcc8 (ATP-binding cassette sub-family C member 8, UniProt Q09429), 4 copies

Ligands: MgADP (CHEBI:87194); MgATP (CHEBI:30617); ATP (CHEBI:15422); ADP (CHEBI:16761)
ChEMBL targets: CHEMBL3038487
Evidence: biological system reconstruction evidence based on paralogy evidence used in manual assertion (ECO:0005546)
References: PMID 9488482, PMID 9182806, PMID 17021801, PMID 10194514, PMID 20086079, PMID 18079561, PMID 9382894